An enzyme

Reaction:
- (R)-limonene + [reduced NADPH---hemoprotein reductase] + O2 = (+)-trans-carveol + [oxidized NADPH---hemoprotein reductase] + H2O

Reactions in KEGG:
- (R)-Limonene + [Reduced NADPH---hemoprotein reductase] + Oxygen <=> (+)-trans-Carveol + [Oxidized NADPH---hemoprotein reductase] + H2O (R06119)

Substrates:
- (R)-limonene; [reduced NADPH---hemoprotein reductase]; O2

Products:
- (+)-trans-carveol; [oxidized NADPH---hemoprotein reductase]; H2O

Pathways:
- Monoterpenoid biosynthesis (map00902)
- Limonene and pinene degradation (map00903)
- Microbial metabolism in diverse environments (map01120)

This enzyme is (R)-limonene 6-monooxygenase.
EC 1.14.14.53
Class: Oxidoreductases > Acting on paired donors, with incorporation or reduction of molecular oxygen > With reduced flavin or flavoprotein as one donor, and incorporation of one atom of oxygen into the other donor
Systematic name: (R)-limonene,[reduced NADPH---hemoprotein reductase]:oxygen oxidoreductase (6-hydroxylating)
Also called: (+)-limonene-6-hydroxylase; (+)-limonene 6-monooxygenase

Comment:
- The reaction is stereospecific with over 95% yield of (+)-trans-carveol from (R)-limonene. (S)-Limonene, the substrate for EC 1.14.14.51, (S)-limonene 6-monooxygenase, is not a substrate. Forms part of the carvone biosynthesis pathway in Carum carvi (caraway) seeds.

Orthologs:
- cytochrome P450 family 2 subfamily C9 (CYP2C9, K17719): human CYP2C9
- cytochrome P450 family 2 subfamily C19 (CYP2C19, K17721): human CYP2C19

History:
- EC 1.14.14.53 created 2003 as EC 1.14.13.80, transferred 2017 to EC 1.14.14.53

References:
- Bouwmeester HJ et al. Biosynthesis of the monoterpenes limonene and carvone in the fruit of caraway. I. Demonstration Of enzyme activities and their changes with development Plant Physiol 117:901-12 (1998) PMID:9662532
- Bouwmeester et al. Cytochrome P-450 dependent (+)-limonene-6-hydroxylation in fruits of caraway (Carum carvi). Phytochemistry 50:243-248 (1999)
